One subsystem of Swainston2016 - Reconstruction of human metabolic network (Recon 2.2) (BioModels MODEL1603150001), a genome-scale metabolic model of Homo sapiens: 13 reactions and 22 genes.

1. 2-Hydroxybutyrate:NAD+ oxidoreductase, EC 1.1.1.27
   2-hydroxybutyric acid + NAD(1-) <-> H+ + 2-oxobutanoate + NADH(2-)  (cytoplasm)
   Genes: LDHAL6B [HGNC:21481] or LDHAL6A [HGNC:28335] or UEVLD [HGNC:30866] or (LDHA [HGNC:6535] and LDHB [HGNC:6541]) or LDHA [HGNC:6535] or LDHB [HGNC:6541] or LDHC [HGNC:6544]
   Evidence: PMID 10108, 21765

2. 3-hydroxypropionate dehydrogenase, EC 1.1.1.59
   NAD(1-) + 3-hydroxypropionate <-> H+ + NADH(2-) + 3-oxopropanoate  (cytoplasm)
   Evidence: PMID 4507604

3. acetate-CoA ligase (AMP-forming), EC 6.2.1.17
   coenzyme A(4-) + ATP(4-) + propionate -> propionyl-CoA(4-) + AMP(2-) + diphosphate(3-)  (mitochondrion)
   Genes: ACSS1 [HGNC:16091] or ACSS3 [HGNC:24723]
   Evidence: PMID 11150295
   Note: TDV-mitochondrial version JLR- also acts on propanoate AMF- made reaction to create AMP not ADP and changed EC

4. Propanoyl-CoA:FAD 2,3-oxidoreductase, mitochondrial, EC 1.3.99.3
   propionyl-CoA(4-) + FAD -> FADH2(2-) + acryloyl-CoA(4-)  (mitochondrion)
   Genes: ACAD9 [HGNC:21497] or ACAD10 [HGNC:21597] or ACAD11 [HGNC:30211] or ACAD8 [HGNC:87] or ACADM [HGNC:89] or ACADS [HGNC:90] or ACADSB [HGNC:91]
   Evidence: PMID 12359132, 12359260, 15560374, 2565344, 3035565, 7698750, 8276399

5. Acetoacetate decarboxylation (irreversible), mitochondrial, EC 4.1.1.4
   H+ + acetoacetate -> CO2 + Acetone  (mitochondrion)
   Note: TDV (Voet & Voet pg 581) Non-enzymatic decarboxylation; spontaneous reaction added "m" suffix - NCD

6. 2-methylisocitrate dehydratase, EC 4.2.1.99
   H2O + (Z)-but-2-ene-1,2,3-tricarboxylate <-> (2S,3R)-3-hydroxybutane-1,2,3-tricarboxylate  (cytoplasm)
   Evidence: PMID 7675781, 856801

7. 3-hydroxypropanoate:NAD+ oxidoreductase beta-Alanine metabolism / Propanoate metabolism EC:1.1.1.59
   NAD(1-) + 3-hydroxypropionate -> H+ + NADH(2-) + 3-oxopropanoate  (mitochondrion)
   Evidence: PMID 13672942

8. methylmalonate-semialdehyde dehydrogenase (malonic semialdehyde), mitochondrial, EC 1.2.1.27
   coenzyme A(4-) + NAD(1-) + 3-oxopropanoate -> CO2 + NADH(2-) + acetyl-CoA(4-)  (mitochondrion)
   Genes: ALDH6A1 [HGNC:7179]
   Evidence: PMID 10947204, 1527093, 6418146
   Note: also EC 1.2.1.18 - NCD

9. EC:1.2.7.2
   coenzyme A(4-) + NAD(1-) + 2-oxobutanoate -> CO2 + NADH(2-) + propionyl-CoA(4-)  (mitochondrion)
   Genes: DBT [HGNC:2698] and DLD [HGNC:2898] and BCKDHA [HGNC:986] and BCKDHB [HGNC:987]
   Evidence: PMID 2649080, 283398, 3718468, 9381974

10. Acetoacetyl-CoA:acetate CoA-transferase, EC 6.2.1.16
   ATP(4-) + coenzyme A(4-) + acetoacetate -> acetoacetyl-CoA(4-) + AMP(2-) + diphosphate(3-)  (cytoplasm)
   Genes: AACS [HGNC:21298]
   Evidence: PMID 12623130
   Note: also EC 2.8.3.8 NCD

11. acetate-CoA ligase (ADP-forming), EC 6.2.1.13
   ATP(4-) + coenzyme A(4-) + propionate -> ADP(3-) + phosphate + propionyl-CoA(4-)  (cytoplasm)
   Genes: ACSS2 [HGNC:15814]
   Evidence: PMID 10843999
   Note: JLR- also acts on propanoate

12. 2-methylcitrate synthase, EC 2.3.3.5
   H2O + propionyl-CoA(4-) + oxaloacetate(2-) -> H+ + 2-methylcitrate(3-) + coenzyme A(4-)  (cytoplasm)
   Evidence: PMID 426765, 4507604
   Note: NCD new EC is 2.3.3.5 - NCD

13. acetyl-CoA synthase (propionate), EC 6.2.1.16
   ATP(4-) + coenzyme A(4-) + propionate -> AMP(2-) + diphosphate(3-) + propionyl-CoA(4-)  (cytoplasm)
   Genes: ACSS2 [HGNC:15814] or AACS [HGNC:21298]
   Evidence: PMID 10843999, 12623130

Subsystem: Propanoate metabolism